A compound

Properties
Formula: C10H15N5O13P2Se
Exact mass: 554.9307
Mol weight: 554.17

Reactions
ATP + Adenylyl selenate <=> ADP + this compound (R04928, EC 2.7.1.25)
this compound + NADPH <=> Adenosine 3',5'-bisphosphate + Selenite + NADP+ + H+ (R04940)

This compound is 3'-Phosphoadenylyl selenate.
KEGG compound C05696
Also called: 3'-Phosphoadenosine-5'-phosphoselenate

Cross-references
PubChem: 8003
ChEBI: 28450
J-GLOBAL: J2.758.828J
